Left side:
- decanoate: CHEBI:27689; formula C10H19O2, charge -1; SMILES CCCCCCCCCC(=O)[O-]
- holo-[ACP]: GENERIC:9685; reactive part O-(pantetheine-4'-phosphoryl)-L-serine residue (CHEBI:64479)
- ATP [ATP(4−)]: CHEBI:30616; formula C10H12N5O13P3, charge -4; SMILES Nc1ncnc2c1ncn2[C@@H]1O[C@H](COP(=O)([O-])OP(=O)([O-])OP(=O)([O-])[O-])[C@@H](O)[C@H]1O
Right side:
- decanoyl-[ACP]: GENERIC:9640; reactive part O-(S-decanoylpantetheine-4'-phosphoryl)-L-serine residue (CHEBI:78468)
- AMP [adenosine 5'-monophosphate(2−)]: CHEBI:456215; formula C10H12N5O7P, charge -2; SMILES Nc1ncnc2c1ncn2[C@@H]1O[C@H](COP(=O)([O-])[O-])[C@@H](O)[C@H]1O
- diphosphate [diphosphate(3−)]: CHEBI:33019; formula HO7P2, charge -3; SMILES O=P([O-])([O-])OP(=O)([O-])O
Reaction SMILES (left to right): CCCCCCCCCC(=O)[O-].*N[C@@H](COP(=O)([O-])OCC(C)(C)[C@@H](O)C(=O)NCCC(=O)NCCS)C(*)=O.NC1=NC=NC2=C1N=CN2[C@@H]1O[C@H](COP(=O)([O-])OP(=O)([O-])OP(=O)([O-])[O-])[C@@H](O)[C@H]1O>>*N[C@@H](COP(=O)([O-])OCC(C)(C)[C@@H](O)C(=O)NCCC(=O)NCCSC(=O)CCCCCCCCC)C(*)=O.NC1=NC=NC2=C1N=CN2[C@@H]1O[C@H](COP(=O)([O-])[O-])[C@@H](O)[C@H]1O.O=P([O-])([O-])OP(=O)([O-])O
Status: approved, chemically balanced.

Enzymes curated in Swiss-Prot (2 proteins, 2 organisms):
- Mycobacterium tuberculosis (strain ATCC 25618 / H37Rv): fadD10, Medium/long-chain-fatty-acid--[acyl-carrier-protein] ligase FadD10 (P9WQ55; physiological direction left-to-right; experimental; PMID:22451903)
- Teredinibacter turnerae (strain ATCC 39867 / T7901): ttuA, Medium-chain-fatty-acid--[acyl-carrier-protein] ligase TtuA (C5BK10; experimental; PMID:26441143)

Literature: PMID:22451903

These participants make up RHEA:65004: decanoate + holo-[ACP] + ATP = decanoyl-[ACP] + AMP + diphosphate
Cross-references: MetaCyc RXN-21395
Comment: Multi-step reaction: RHEA:65008 and RHEA:65012
Specific form of: a medium-chain fatty acid + holo-[ACP] + ATP = a medium-chain fatty acyl-[ACP] + AMP + diphosphate (RHEA:50460)
